Possible Homo sapiens genes, matched automatically to the figure's text: TRAF2, EIF2A, XBP1, ATF4, ATF6

Caption: Three major branches of the Unfolded Protein Response (UPR) signaling pathway and their interconnections. Under endoplasmic reticulum (ER) stress conditions, damaged proteins accumulate within the ER lumen and bind to binding immunoglobulin proteins (BiPs), which in turn dissociate from transmembrane complexes with activating transcription factor 6 (ATF6), inositol-requiring enzyme-1α (IRE1α) and the protein kinase R (PKR)-like endoplasmic reticulum kinase (PERK) in attempt to refold the proteins. As a result, three branches of the UPR become activated and trigger adequate stress responses. ATF6, after cleavage in Golgi apparatus, enters the nucleus to activate cytoprotective genes. It also upregulates X-box binding protein 1 (XBP1) mRNA, which is subsequently spliced by IRE1α to enhance the pro-survival effect. The main downstream target of PERK, eukaryotic translation initiation factor 2α (eIF2α), inhibits the global protein synthesis, with the exclusive translation of specific mRNAs such as activating transcription factor 4 (ATF4). Both nuclear factor-like 2 (Nrf2) and forkhead box protein O1 (FOXO) proteins, directly phosphorylated by PERK, are responsible for antioxidant and cell survival mechanisms. Additionally, PERK may act on FOXO indirectly via phosphoinositide-3 kinase/protein kinase B (PI3K/Akt) signaling pathway. Apoptosis may be induced either by IRE1α, via c-Jun N-terminal kinases (JNKs) signaling pathway, or by PERK-mediated C/EBP homologous protein transcription factor (CHOP).
Paper: Dual role of Endoplasmic Reticulum Stress-Mediated Unfolded Protein Response Signaling Pathway in Carcinogenesis. Natalia Siwecka, et al. Int J Mol Sci. 2019 Sep;20(18):4354. PMC6770252, Figure 2
Pathway figure: Three major branches of the Unfolded Protein Response (UPR) signaling pathway and their interconnections
